A KEGG ortholog group

Reactions catalysed
* 6-Amino-6-deoxyfutalosine + H2O <=> Futalosine + Ammonia (R10695)

Pathways
* Ubiquinone and other terpenoid-quinone biosynthesis (map00130)
* Metabolic pathways (map01100)
* Biosynthesis of secondary metabolites (map01110)
* Biosynthesis of cofactors (map01240)

Modules
* Menaquinone biosynthesis, futalosine pathway (M00930)

Functional classification
* Enzymes > 3. Hydrolases > 3.5  Acting on carbon-nitrogen bonds, other than peptide bonds > 3.5.4  In cyclic amidines > 3.5.4.40  this ortholog

The ortholog described above: aminodeoxyfutalosine deaminase
KEGG ortholog K18286
Symbol: add
EC: 3.5.4.40

References
* Goble AM et al. Deamination of 6-aminodeoxyfutalosine in menaquinone biosynthesis by distantly related enzymes. Biochemistry 52:6525-36 (2013) doi:10.1021/bi400750a
